Fenoprofen
Homo sapiens, Comparative Toxicogenomics Database, MeSH D005279

Fenoprofen affects the expression of mRNA:
- HLA-DPA1, HLA-DQB1, HLA-DRB6 (PMID 25811541)

Fenoprofen binds to protein:
- ALB (PMID 19596536)

Fenoprofen results in decreased activity of protein:
- DHRS11 (PMID 30926317)

Fenoprofen results in increased expression of protein:
- NGFR (PMID 17409433)

Fenoprofen affects the activity of protein:
- PTGR1 (PMID 25619643)

Interactions in context:
- Fenoprofen inhibits the reaction [Valproic Acid binds to ALB protein] (PMID 8946661)
- Ibuprofen inhibits the reaction [Fenoprofen binds to ALB protein] (PMID 9470966)
- Palmitic Acid inhibits the reaction [Fenoprofen binds to ALB protein] (PMID 9470966)
- [Fenoprofen co-treated with NAD] binds to HPGD protein (PMID 25526675)
- Fenoprofen binds to and results in increased activity of PPARA protein (PMID 9013583)
- Fenoprofen binds to and results in increased activity of PPARG protein (PMID 9013583)
- UGT1A10 protein results in increased glucuronidation of Fenoprofen (PMID 15117964)
- UGT1A3 protein results in increased glucuronidation of Fenoprofen (PMID 15117964)
- UGT1A7 protein results in increased glucuronidation of Fenoprofen (PMID 15117964)
- UGT1A8 protein results in increased glucuronidation of Fenoprofen (PMID 15117964)
- Fenoprofen inhibits the reaction [UGT2B7 protein results in increased chemical synthesis of aldosterone 18-glucuronide] (PMID 19740398)
- Fenoprofen inhibits the reaction [UGT2B7 protein results in increased glucuronidation of Aldosterone] (PMID 19740398)
- UGT2B7 protein alternative form results in increased glucuronidation of Fenoprofen (PMID 8423545)
- UGT2B7 protein results in increased glucuronidation of Fenoprofen (PMID 8517101)
